MNXR155521: Diacylglycerol acylhydrolase (14:0/18:3(9Z,12Z,15Z))

Reaction: 1,2-Diacyl-sn-glycerol(14:0/18:3(9Z,12Z,15Z)) (MNXM1091505) + H2O (WATER) = 1-acylglycerol (14:0) (MNXM1093332) + (9Z,12Z,15Z)-octadecatrienoate (MNXM1108303)
Not balanced or not checked.
Compounds:
- 1,2-Diacyl-sn-glycerol(14:0/18:3(9Z,12Z,15Z)) (MNXM1091505; biggM:12dgr140183n3)
- H2O (WATER; mnx:WATER), H2O, charge 0, SMILES [H]O[H]
- 1-acylglycerol (14:0) (MNXM1093332; biggM:mag140)
- (9Z,12Z,15Z)-octadecatrienoate (MNXM1108303; chebi:32387), C18H29O2, charge -1, SMILES CC/C=C\C/C=C\C/C=C\CCCCCCCC(=O)[O-]

The same reaction in each source database:
- BiGG DAGAH_MYRS_ALNA_c (Diacylglycerol acylhydrolase (14:0/18:3(9Z,12Z,15Z))): H+ + Alpha-Linolenic acid, C18:3, n-3 + 1-acylglycerol (14:0) = H2O H2O + 1,2-Diacyl-sn-glycerol(14:0/18:3(9Z,12Z,15Z))
